MNXR132092: palmitoyl-CoA hydrolase

Reaction: 2-Methylstearoyl-CoA (MNXM165980) + H2O (WATER) = 2-methyloctadecanoate (MNXM23554) + CoA (MNXM727276)
Not balanced or not checked.
Compounds:
- 2-Methylstearoyl-CoA (MNXM165980; sabiorkM:28902)
- H2O (WATER; mnx:WATER), H2O, charge 0, SMILES [H]O[H]
- 2-methyloctadecanoate (MNXM23554; chebi:143530), C19H37O2, charge -1, SMILES CCCCCCCCCCCCCCCCC(C)C(=O)[O-]
- CoA (MNXM727276; chebi:57287), C21H32N7O16P3S, charge -4, SMILES CC(C)(COP(=O)([O-])OP(=O)([O-])OC[C@H]1O[C@@H](N2C=NC3=C2N=CN=C3N)[C@H](O)[C@@H]1OP(=O)([O-])[O-])[C@@H](O)C(=O)NCCC(=O)NCCS
EC numbers: 3.1.2.2 (palmitoyl-CoA hydrolase)

The same reaction in each source database:
- SABIO-RK 13509: H2O + 2-Methylstearoyl-CoA = Coenzyme A + 2-Methylstearate
